A biochemical reaction

Equation
Acyl-CoA + Retinol <=> CoA + Retinyl ester

Compounds
- CoA (C00010, C21H36N7O16P3S)
- Acyl-CoA (C00040, C22H35N7O17P3SR)
- Retinol (C00473, C20H30O)
- Retinyl ester (C02075, C21H29O2R)

Substrate-product pairs
- CoA / Acyl-CoA (RC00004)
- Retinol / Retinyl ester (RC00041)

Pathways
- Retinol metabolism (map00830)
- Metabolic pathways (map01100)

The reaction described above: acyl-CoA:retinol O-acyltransferase
KEGG reaction R02366

Enzymes
- retinol O-fatty-acyltransferase (EC 2.3.1.76)

Orthologs
- diacylglycerol O-acyltransferase 1 (DGAT1, K11155): human DGAT1; Arabidopsis TAG1
- diacylglycerol O-acyltransferase 2-like protein 4 (DGAT2L4, MFAT, K11156): human AWAT2

Cross-references
- RHEA: 11491
